Pathway figure: Diagrammatic representation of the compartmentalization of the leucine amino acid biosynthetic pathway of S
Paper: Diversification of Paralogous α-Isopropylmalate Synthases by Modulation of Feedback Control and Hetero-Oligomerization in Saccharomyces cerevisiae. Geovani López, et al. Eukaryot Cell. 2015 Jun;14(6):564-577. PMC4452578, FIG 1
Text mining of the figure suggests these Homo sapiens genes: ADCY10, ADCY8, ADCY1, ADCY5, ADCY6, DDX39B, PRRC2A, ADCY9, ADCY7, TRIM13, ADCY4, CD7, ADCY2, ADCY3, CD5

Caption: Diagrammatic representation of the compartmentalization of the leucine amino acid biosynthetic pathway of S. cerevisiae. The proteins that participate in the pathway are Leu1 (isopropyl malate isomerase), Leu2 (β-IPM dehydrogenase), Leu5 (mitochondrial inner membrane protein, involved in the transport of CoA to the mitochondrial matrix), Ilv2 (acetolactate synthase), Ilv5 (acetohydroxyacid reductoisomerase), Ilv3 (dihydroxyacid dehydratase), Bat1 (mitochondrial branched-chain amino acid aminotransferase), Bat2 (cytosolic branched-chain amino acid aminotransferase), Leu4 (mitochondrial leucine-sensitive α-IPMS), Leu9 (mitochondrial leucine-resistant α-IPMS), Leu4 s (cytosolic leucine-sensitive α-IPMS), Oac1 (mitochondrial inner membrane transporter; transports oxaloacetate, sulfate, thiosulfate, and IPM), CoA, Ac CoA (acetyl-CoA), PYR (pyruvate), AL (acetolactate), DHIV(α,β-dihydroxyisovalerate), KIV (α-KIV), α-IPM (α-IPMS), and β-IPM. The expression of the genes preceded by a plus sign in parentheses is positively regulated by Leu3.
